Organism: Homo sapiens

Regulation collected from pathway and interaction resources:
FOXP3 (Forkhead box protein P3) regulates transcription of [this gene product] [HTRIdb; PMID 20554955]

Intercellular roles and location: intracellular

Target: NBPF9
Identifier: P0DPF3
Protein name: NBPF family member NBPF9